L-proline biosynthesis in Clostridium botulinum (strain Alaska E43 / Type E3)

Class: Amino-acid biosynthesis

Sub-pathway: L-glutamate 5-semialdehyde from L-glutamate
Step 2 of 2: Gamma-glutamyl phosphate reductase, gene proA (CLH_0047), UniProt B2UX78, EC 1.2.1.41
  L-glutamate 5-semialdehyde + phosphate + NADP(+) = L-glutamyl 5-phosphate + NADPH + H(+) [RHEA:19541]
  Location: Cytoplasm
  Evidence for the pathway: by sequence model
